MNXR151038: reaction in the MetaNetX namespace

Reaction: pheophorbide a (MNXM1108548) + 2 a reduced ferredoxin [iron-sulfur] cluster (MNXM169) + 3 H(+) (MNXM1) + O2 (MNXM735438) = 2 an oxidized ferredoxin [iron-sulfur] cluster (MNXM178) + epoxypheophorbide a (MNXM730368) + H2O (WATER)
Mass and charge balanced.
Compounds:
- pheophorbide a (MNXM1108548; chebi:58687), C35H34N4O5, charge -2, SMILES C=CC1=C(C)/C2=C/C3=N/C(=C4\C5=C(C(=O)[C-]4C(=O)OC)C(C)=C(/C=C4\N=C(/C=C/1N2)C(C)=C4CC)N5)[C@@H](CCC(=O)[O-])[C@@H]3C
- a reduced ferredoxin [iron-sulfur] cluster (MNXM169; metacycM:Reduced-ferredoxins), Fe2S2*8, charge 1, SMILES [*][*][Fe+2]1([*][*])[S-2][Fe+3]([*][*])([*][*])[S-2]1
- H(+) (MNXM1; mnx:PROTON), H, charge 1, SMILES [H+]
- O2 (MNXM735438; chebi:15379), O2, charge 0, SMILES O=O
- an oxidized ferredoxin [iron-sulfur] cluster (MNXM178; metacycM:Oxidized-ferredoxins), Fe2S2*8, charge 2, SMILES [*][*][Fe+3]1([*][*])[S-2][Fe+3]([*][*])([*][*])[S-2]1
- epoxypheophorbide a (MNXM730368; chebi:88233), C35H35N4O6, charge -1, SMILES C=CC1=C(C)/C2=C/C3=[NH+]/C(=C4\C5=C(C(=O)[C-]4C(=O)OC)C(C)=C(/C=C4\N=C(C(C)=C4CC)C4OC14N2)N5)[C@@H](CCC(=O)[O-])[C@@H]3C
- H2O (WATER; mnx:WATER), H2O, charge 0, SMILES [H]O[H]

The same reaction in each source database:
- MetaCyc RXN-17252: pheophorbide a + dioxygen + 2 a reduced ferredoxin [iron-sulfur] cluster + 2 H+ => epoxypheophorbide a + H2O + 2 an oxidized ferredoxin [iron-sulfur] cluster
